Pcdha7-Pcdhga1 complex
Mus musculus, CORUM

The interactions between CNR/Pcdhalpha and Pcdhgamma regulate their surface expression and contribute to the combinatorial diversity of cell recognition proteins in the brain.

Functions: intracellular protein transport; protein targeting; protein transport; protein localization; cell adhesion
Cell line: brain
Purification: coimmunoprecipitation
Reference: PMID 15347688

Subunits (2):
- Pcdha7 (protocadherin alpha 7): Protocadherin alpha-7
- Pcdhga1 (protocadherin gamma subfamily A, 1): MCG133388, isoform CRA_t
